One subsystem of  (BioModels MODEL2408040001), a genome-scale metabolic model of an unnamed organism: 42 reactions and 22 genes.

reaction | equation | compartment | EC | gene rule | PMID
L-prolyladenylate synthase | H+ + ATP + L-Proline -> Diphosphate + L-prolyl-AMP | cytoplasm | - | SCO5891 | -
L-prolyladenylate-PCP transaminoacylase | peptidyl carrier protein (redO) + L-prolyl-AMP -> H+ + AMP + L-prolyl-[peptidyl carrier protein] (redO) | cytoplasm | - | SCO5889 | -
L-prolyl-RedO oxidase | 2 Flavin adenine dinucleotide oxidized + L-prolyl-[peptidyl carrier protein] (redO) -> H+ + 2 Flavin adenine dinucleotide reduced + L-pyrrolyl-[peptidyl carrier protein] (redO) | cytoplasm | - | SCO5879 | -
pyrrole-2-carboxyl intermediate transferase | L-pyrrolyl-[peptidyl carrier protein] (redO) + redX-ketoacyl synthases domain -> peptidyl carrier protein (redO) + L-pyrrolyl-redX-ketoacyl synthases domain | cytoplasm | - | SCO5878 | -
beta-keto-beta-pyrrolyl-propanoyl-[acyl-carrier-protein] synthase | H+ + L-pyrrolyl-redX-ketoacyl synthases domain + Malonyl-[acyl-carrier protein] (specific to RED(redN)) -> CO2 + redX-ketoacyl synthases domain + beta-keto-beta-pyrrolyl-propanoyl-[acyl-carrier-protein] (redN) | cytoplasm | - | SCO5878 and SCO5890 | -
L-serine acyltransferase/alpha-oxoamine synthase | L-Serine + beta-keto-beta-pyrrolyl-propanoyl-[acyl-carrier-protein] (redN) -> H2O + CO2 + acyl carrier protein (specific to RED(redN)) + 4-hydroxy-2,2'-bipyrrole-5-methanol | cytoplasm | - | SCO5890 | -
Malonyl-CoA-ACP transacylase (undecylprodigiosin ACP (redN)) | Malonyl-CoA + acyl carrier protein (specific to RED(redN)) <-> Coenzyme A + Malonyl-[acyl-carrier protein] (specific to RED(redN)) | cytoplasm | 2.3.1.39 | SCO2387 and SCO5890 | -
4-hydroxy-2,2'-bipyrrole-5-methanol methyltransferase | S-Adenosyl-L-methionine + 4-hydroxy-2,2'-bipyrrole-5-methanol -> H+ + S-Adenosyl-L-homocysteine + 4-methoxy-2,2'-bipyrrole-5-methanol | cytoplasm | - | SCO5895 | -
4-methoxy-2,2'-bipyrrole-5-methanol dehydrogenase | Nicotinamide adenine dinucleotide + 4-methoxy-2,2'-bipyrrole-5-methanol -> H+ + Nicotinamide adenine dinucleotide - reduced + 4-methoxy-2,2'-bipyrrole-5-carboxaldehyde | cytoplasm | - | - | -
undecylprodigiosin synthase | H2O + ATP + 2-undecylpyrrole + 4-methoxy-2,2'-bipyrrole-5-carboxaldehyde -> 2 H+ + AMP + 2 Phosphate + undecylprodigiosin | cytoplasm | - | SCO5896 | -
Malonyl-CoA-ACP transacylase (undecylprodigiosin ACP (redQ)) | Malonyl-CoA + acyl carrier protein (specific to RED(redQ)) <-> Coenzyme A + Malonyl-[acyl-carrier protein] (specific to RED(redQ)) | cytoplasm | 2.3.1.39 | SCO2387 and SCO5887 | -
3-oxoacyl-[acyl-carrier-protein] synthase (n-C8:0) | H+ + Malonyl-[acyl-carrier protein] (specific to RED(redQ)) + Hexanoyl-ACP (n-C6:0ACP) -> CO2 + acyl carrier protein (specific to RED(redQ)) + 3-Oxooctanoyl-[acyl-carrier protein] | cytoplasm | 2.3.1.41 | SCO5886 | -
3-oxoacyl-[acyl-carrier-protein] reductase (n-C8:0) | Nicotinamide adenine dinucleotide phosphate - reduced + H+ + 3-Oxooctanoyl-[acyl-carrier protein] <-> Nicotinamide adenine dinucleotide phosphate + (R)-3-Hydroxyoctanoyl-[acyl-carrier protein] | cytoplasm | 1.1.1.100 | SCO1815 or SCO1345 or SCO1346 or SCO4501 or SCO1831 or SCO4681 or SCO0330 | -
3-hydroxyacyl-[acyl-carrier-protein] dehydratase (n-C8:0) | (R)-3-Hydroxyoctanoyl-[acyl-carrier protein] -> H2O + trans-Oct-2-enoyl-[acyl-carrier protein] | cytoplasm | 4.2.1.58 | - | -
enoyl-[acyl-carrier-protein] reductase (NADH) (n-C8:0) | H+ + Nicotinamide adenine dinucleotide - reduced + trans-Oct-2-enoyl-[acyl-carrier protein] -> Nicotinamide adenine dinucleotide + Octanoyl-ACP (n-C8:0ACP) | cytoplasm | 1.3.1.9 | SCO1814 | -
3-oxoacyl-[acyl-carrier-protein] synthase (n-C10:0) | H+ + Malonyl-[acyl-carrier protein] (specific to RED(redQ)) + Octanoyl-ACP (n-C8:0ACP) -> CO2 + acyl carrier protein (specific to RED(redQ)) + 3-Oxodecanoyl-[acyl-carrier protein] | cytoplasm | 2.3.1.41 | SCO5886 | -
3-oxoacyl-[acyl-carrier-protein] reductase (n-C10:0) | Nicotinamide adenine dinucleotide phosphate - reduced + H+ + 3-Oxodecanoyl-[acyl-carrier protein] <-> Nicotinamide adenine dinucleotide phosphate + (R)-3-Hydroxydecanoyl-[acyl-carrier protein] | cytoplasm | 1.1.1.100 | SCO1815 or SCO1345 or SCO1346 or SCO4501 or SCO1831 or SCO4681 or SCO0330 | -
3-hydroxyacyl-[acyl-carrier-protein] dehydratase (n-C10:0) | (R)-3-Hydroxydecanoyl-[acyl-carrier protein] -> H2O + trans-Dec-2-enoyl-[acyl-carrier protein] | cytoplasm | 4.2.1.58 | - | -
enoyl-[acyl-carrier-protein] reductase (NADH) (n-C10:0) | H+ + Nicotinamide adenine dinucleotide - reduced + trans-Dec-2-enoyl-[acyl-carrier protein] -> Nicotinamide adenine dinucleotide + Decanoyl-ACP (n-C10:0ACP) | cytoplasm | 1.3.1.9 | SCO1814 | -
3-oxoacyl-[acyl-carrier-protein] synthase (n-C12:0) | H+ + Malonyl-[acyl-carrier protein] (specific to RED(redQ)) + Decanoyl-ACP (n-C10:0ACP) -> CO2 + acyl carrier protein (specific to RED(redQ)) + 3-Oxododecanoyl-[acyl-carrier protein] | cytoplasm | 2.3.1.41 | SCO5886 | -
3-oxoacyl-[acyl-carrier-protein] reductase (n-C12:0) | Nicotinamide adenine dinucleotide phosphate - reduced + H+ + 3-Oxododecanoyl-[acyl-carrier protein] <-> Nicotinamide adenine dinucleotide phosphate + (R)-3-Hydroxydodecanoyl-[acyl-carrier protein] | cytoplasm | 1.1.1.100 | SCO1815 or SCO1345 or SCO1346 or SCO4501 or SCO1831 or SCO4681 or SCO0330 | -
3-hydroxyacyl-[acyl-carrier-protein] dehydratase (n-C12:0) | (R)-3-Hydroxydodecanoyl-[acyl-carrier protein] -> H2O + trans-Dodec-2-enoyl-[acyl-carrier protein] | cytoplasm | 4.2.1.58 | - | -
enoyl-[acyl-carrier-protein] reductase (NADH) (n-C12:0) | H+ + Nicotinamide adenine dinucleotide - reduced + trans-Dodec-2-enoyl-[acyl-carrier protein] -> Nicotinamide adenine dinucleotide + Dodecanoyl-ACP (n-C12:0ACP) (redQ) | cytoplasm | 1.3.1.9 | SCO1814 | -
dodecanoyl-redQ thioesterase | H2O + Dodecanoyl-ACP (n-C12:0ACP) (redQ) -> H+ + Dodecanoate (n-C12:0) + acyl carrier protein (specific to RED(redQ)) | cytoplasm | - | SCO5894 | -
acyl-[acyl-carrier-protein] synthetase  (n-C12:0) | ATP + Dodecanoate (n-C12:0) + acyl carrier protein (specific to RED(redL)) -> AMP + Diphosphate + Dodecanoyl-ACP (n-C12:0ACP) (redL) | cytoplasm | 6.2.1.20 | SCO5892 | -
3-oxoacyl-[acyl-carrier-protein] synthase (n-C14:0) | Malonyl-CoA + H+ + Dodecanoyl-ACP (n-C12:0ACP) (redL) -> Coenzyme A + CO2 + 3-Oxotetradecanoyl-[acyl-carrier protein] | cytoplasm | 2.3.1.41 | SCO5892 | -
glycine acyltransferase/alpha-oxoamine synthase | Glycine + 3-Oxotetradecanoyl-[acyl-carrier protein] -> H2O + CO2 + acyl carrier protein (specific to RED(redL)) + 2-undecyl-4-pyrrolinone | cytoplasm | - | SCO5892 | -
dodecanoyl imtermediate transferase | acyl carrier protein (specific to RED(redL)) + Dodecanoyl-ACP (n-C12:0ACP) (redQ) -> acyl carrier protein (specific to RED(redQ)) + Dodecanoyl-ACP (n-C12:0ACP) (redL) | cytoplasm | - | SCO5892 | -
2-undecyl-4-pyrrolinone reductase/dehydratase | H+ + Nicotinamide adenine dinucleotide - reduced + 2-undecyl-4-pyrrolinone -> H2O + Nicotinamide adenine dinucleotide + 2-undecylpyrrole | cytoplasm | - | SCO5893 | -
enoyl-[acyl-carrier-protein] reductase (NADPH) (n-C12:0) | Nicotinamide adenine dinucleotide phosphate - reduced + H+ + trans-Dodec-2-enoyl-[acyl-carrier protein] -> Nicotinamide adenine dinucleotide phosphate + Dodecanoyl-ACP (n-C12:0ACP) (redQ) | cytoplasm | 1.3.1.10 | SCO1814 | -
enoyl-[acyl-carrier-protein] reductase (NADPH) (n-C10:0) | Nicotinamide adenine dinucleotide phosphate - reduced + H+ + trans-Dec-2-enoyl-[acyl-carrier protein] -> Nicotinamide adenine dinucleotide phosphate + Decanoyl-ACP (n-C10:0ACP) | cytoplasm | 1.3.1.10 | SCO1814 | -
enoyl-[acyl-carrier-protein] reductase (NADPH) (n-C8:0) | Nicotinamide adenine dinucleotide phosphate - reduced + H+ + trans-Oct-2-enoyl-[acyl-carrier protein] -> Nicotinamide adenine dinucleotide phosphate + Octanoyl-ACP (n-C8:0ACP) | cytoplasm | 1.3.1.10 | SCO1814 | -
beta-ketoacyl-ACP synthase (2) (undecylprodigiosin ACP) | H+ + Acetyl-CoA + Malonyl-[acyl-carrier protein] (specific to RED(redQ)) -> Coenzyme A + CO2 + Acetoacetyl-ACP (specific to RED(redQ)) | cytoplasm | - | SCO5888 and SCO5887 | -
3-oxoacyl-[acyl-carrier-protein] reductase (n-C4:0) | Nicotinamide adenine dinucleotide phosphate - reduced + H+ + Acetoacetyl-ACP (specific to RED(redQ)) <-> Nicotinamide adenine dinucleotide phosphate + (3R)-3-Hydroxyacyl-[acyl-carrier protein] | cytoplasm | 1.1.1.100 | SCO1815 or SCO1345 or SCO1346 or SCO4501 or SCO1831 or SCO4681 or SCO0330 | -
3-hydroxyacyl-[acyl-carrier-protein] dehydratase (n-C4:0) | (3R)-3-Hydroxyacyl-[acyl-carrier protein] -> H2O + But-2-enoyl-[acyl-carrier protein] | cytoplasm | 4.2.1.58 | - | -
enoyl-[acyl-carrier-protein] reductase (NADH) (n-C4:0) | H+ + Nicotinamide adenine dinucleotide - reduced + But-2-enoyl-[acyl-carrier protein] -> Nicotinamide adenine dinucleotide + Butyryl-ACP (n-C4:0ACP) | cytoplasm | 1.3.1.9 | SCO1814 | -
3-oxoacyl-[acyl-carrier-protein] synthase (n-C6:0) | H+ + Malonyl-[acyl-carrier protein] (specific to RED(redQ)) + Butyryl-ACP (n-C4:0ACP) -> CO2 + acyl carrier protein (specific to RED(redQ)) + 3-Oxohexanoyl-[acyl-carrier protein] | cytoplasm | 2.3.1.41 | SCO5886 | -
3-oxoacyl-[acyl-carrier-protein] reductase (n-C6:0) | Nicotinamide adenine dinucleotide phosphate - reduced + H+ + 3-Oxohexanoyl-[acyl-carrier protein] <-> Nicotinamide adenine dinucleotide phosphate + (R)-3-Hydroxyhexanoyl-[acyl-carrier protein] | cytoplasm | 1.1.1.100 | SCO1815 or SCO1345 or SCO1346 or SCO4501 or SCO1831 or SCO4681 or SCO0330 | -
3-hydroxyacyl-[acyl-carrier-protein] dehydratase (n-C6:0) | (R)-3-Hydroxyhexanoyl-[acyl-carrier protein] -> H2O + trans-Hex-2-enoyl-[acyl-carrier protein] | cytoplasm | 4.2.1.58 | - | -
enoyl-[acyl-carrier-protein] reductase (NADH) (n-C6:0) | H+ + Nicotinamide adenine dinucleotide - reduced + trans-Hex-2-enoyl-[acyl-carrier protein] -> Nicotinamide adenine dinucleotide + Hexanoyl-ACP (n-C6:0ACP) | cytoplasm | 1.3.1.9 | SCO1814 | -
enoyl-[acyl-carrier-protein] reductase (NADPH) (n-C6:0) | Nicotinamide adenine dinucleotide phosphate - reduced + H+ + trans-Hex-2-enoyl-[acyl-carrier protein] -> Nicotinamide adenine dinucleotide phosphate + Hexanoyl-ACP (n-C6:0ACP) | cytoplasm | 1.3.1.10 | SCO1814 | -
enoyl-[acyl-carrier-protein] reductase (NADPH) (n-C4:0) | Nicotinamide adenine dinucleotide phosphate - reduced + H+ + But-2-enoyl-[acyl-carrier protein] -> Nicotinamide adenine dinucleotide phosphate + Butyryl-ACP (n-C4:0ACP) | cytoplasm | 1.3.1.10 | SCO1814 | -

Genes: SCO2387, SCO5887, SCO5886, SCO1815, SCO1345, SCO1346, SCO4501, SCO1831, SCO4681, SCO0330, SCO1814, SCO5888, SCO5894, SCO5892, SCO5893, SCO5891, SCO5889, SCO5879, SCO5878, SCO5890, SCO5895, SCO5896

Subsystem: Undecylprodigiosin Biosynthesis